Curated chemical-gene interactions, Comparative Toxicogenomics Database
Organism: Mus musculus

Interactions in context:
- the compound inhibits the reaction [Lipopolysaccharides results in increased expression of MAPK1 protein modified form] (PMID 19135555)
- the compound inhibits the reaction [Lipopolysaccharides results in increased expression of MAPK3 protein modified form] (PMID 19135555)
- the compound inhibits the reaction [Lipopolysaccharides results in increased degradation of and results in increased phosphorylation of NFKBIA protein] (PMID 19135555)
- the compound inhibits the reaction [Lipopolysaccharides results in increased expression of NOS2 protein] (PMID 19135555)

Compound: vitisin A (MeSH C412469)
